microRNA: hsa-miR-505-3p
Species: Homo sapiens
Database: DIANA-TarBase

Experimentally supported targets (65):
- AHNAK (AHNAK nucleoprotein)
- AKT3 (AKT serine/threonine kinase 3)
- ALCAM (activated leukocyte cell adhesion molecule)
- APLP2 (amyloid beta precursor like protein 2)
- BIRC6 (baculoviral IAP repeat containing 6)
- BLOC1S5-TXNDC5 (BLOC1S5-TXNDC5 readthrough (NMD candidate))
- BRD4 (bromodomain containing 4)
- C2orf72 (chromosome 2 open reading frame 72)
- CABIN1 (calcineurin binding protein 1)
- CALM1 (calmodulin 1)
- CANX (calnexin)
- CFL1 (cofilin 1)
- CSNK1G1 (casein kinase 1 gamma 1)
- DDX17 (DEAD-box helicase 17)
- DDX55 (DEAD-box helicase 55)
- DIP2A (DIP2 acetate--CoA ligase A)
- DIP2C (DIP2 acetate--CoA ligase C (putative))
- DNAJB9 (DnaJ heat shock protein family (Hsp40) member B9)
- DST (dystonin)
- ENSG00000182217
- FNIP2 (folliculin interacting protein 2)
- GPRASP2 (G protein-coupled receptor associated sorting protein 2)
- GTF2H3 (general transcription factor IIH subunit 3)
- HDLBP (high density lipoprotein binding protein)
- HSPH1 (heat shock protein family H (Hsp110) member 1)
- IKZF2 (IKAROS family zinc finger 2)
- IL13RA1 (interleukin 13 receptor subunit alpha 1)
- KLC1 (kinesin light chain 1)
- KLF6 (KLF transcription factor 6)
- KLF9 (KLF transcription factor 9)
- LAMA1 (laminin subunit alpha 1)
- MAZ (MYC associated zinc finger protein)
- MED1 (mediator complex subunit 1)
- MED13 (mediator complex subunit 13)
- MKI67 (marker of proliferation Ki-67)
- MYO10 (myosin X)
- NABP2 (nucleic acid binding protein 2)
- NCK2 (NCK adaptor protein 2)
- NEDD8 (NEDD8 ubiquitin like modifier)
- NFE2L2 (NFE2 like bZIP transcription factor 2)
- NOTCH2 (notch receptor 2)
- PACRGL (parkin coregulated like)
- PANK2 (pantothenate kinase 2)
- PARVB (parvin beta)
- PDE3A (phosphodiesterase 3A)
- PDE4DIP (phosphodiesterase 4D interacting protein)
- PITPNB (phosphatidylinositol transfer protein beta)
- PSMD10 (proteasome 26S subunit, non-ATPase 10)
- RCOR1 (REST corepressor 1)
- RETREG2 (reticulophagy regulator family member 2)
- RIF1 (replication timing regulatory factor 1)
- RIN2 (Ras and Rab interactor 2)
- RNF213 (ring finger protein 213)
- RPLP0 (ribosomal protein lateral stalk subunit P0)
- RSPRY1 (ring finger and SPRY domain containing 1)
- RUNX2 (RUNX family transcription factor 2)
- SF1 (splicing factor 1)
- SGK1 (serum/glucocorticoid regulated kinase 1)
- SLC31A1 (solute carrier family 31 member 1)
- SLC3A2 (solute carrier family 3 member 2)
- TAF9 (TATA-box binding protein associated factor 9)
- TPD52 (tumor protein D52)
- TRIP11 (thyroid hormone receptor interactor 11)
- UBE2D3 (ubiquitin conjugating enzyme E2 D3)
- VGLL3 (vestigial like family member 3)
